N(1),N(12)-diacetylsperminium(2+) (Homo sapiens): relations recorded in Recon X
These relations were computed from reaction records, so a cited paper may support only one of the underlying steps.

N(1),N(12)-diacetylsperminium(2+) is produced from N(1)-acetylsperminium(3+); acetyl-CoA(4-).
N(1),N(12)-diacetylsperminium(2+) is used to produce N(1)-acetylspermidinium(2+) [PMID 9359869, 11454677]; N(1)-acetylsperminium(3+); acetyl-CoA(4-); hydrogen peroxide [PMID 9359869, 11454677].
N(1),N(12)-diacetylsperminium(2+) reacts with coenzyme A(4-).